Text mining of the figure suggests these Homo sapiens genes: IRF3, CD4, CGAS, TAM

Caption: Schematic illustration of the immunological mechanisms underlying the combined effect of radiotherapy and PD-1/PD-L1 InhibitorsRT induces immunogenic cell death (ICD), resulting in the release of damage-associated molecular patterns (DAMPs) including HMGB1, calreticulin (CRT), and ATP.18,19,20,21,22 These signals activate dendritic cells (DCs), leading to antigen cross-presentation and priming of CD8⁺ cytotoxic T lymphocytes.23 Concurrently, RT promotes the accumulation of cytosolic double-stranded DNA (dsDNA), which activates the cyclic GMP–AMP synthase (cGAS)–(STING) pathway. cGAS senses dsDNA and generates cGAMP that activates STING, initiating its translocation to the Golgi apparatus and subsequent recruitment of TANK-binding kinase 1 (TBK1) and IκB kinase (IKK).24 This activation phosphorylates IRF3 and NF-κB, leading to the production of type I interferons (e.g., IFN-β) and pro-inflammatory cytokines (e.g., IL-1β, IL-6, TNF-α), thereby promoting a pro-immunogenic TME.17,25cGAS–STING signaling reshapes the TME by depleting regulatory T cells (Tregs), reprogramming tumor-associated macrophages (TAMs) toward an M1-like phenotype, and suppressing the immunosuppressive activity of myeloid-derived suppressor cells (MDSCs). Cancer-associated fibroblasts (CAFs) also respond to IFN-I and inflammatory signals by secreting chemokines that facilitate immune cell recruitment. CD4+ T cells are polarized toward effector phenotypes that sustain adaptive immunity. However, the activation of the STING–TBK1–IRF3 axis can also upregulate PD-L1 expression on tumor cells,8 leading to T cell exhaustion and adaptive immune resistance. PD-1 or PD-L1 antibodies restore T cell effector function, reduce MDSC accumulation, and synergize with RT-induced immune activation, resulting in enhanced and durable anti-tumor responses.Acute activation of cGAS–STING promotes antitumor immunity, whereas prolonged signaling may induce immune dysregulation and toxicity. Chronic stimulation of cGAS–STING following RT can induce the secretion of immunosuppressive cytokines such as interleukin-10 (IL-10) and transforming growth factor β (TGF-β), which facilitate the recruitment of myeloid-derived suppressor cells (MDSCs) and Tregs 5.26,27 This immunosuppressive shift, paradoxically coupled with localized inflammation, may promote immune tolerance while aggravating collateral tissue damage. Within the irradiated TME, cGAS–STING activation upregulates pro-inflammatory phenotypes in CD4+ T cells,28,29 cancer-associated fibroblasts (CAFs), and macrophages.30,31,32 CD4+ T cells release cytokines such as IL-2 and IFN-γ that amplify immune cascades, while macrophages undergo M1 polarization and secrete TNF-α and IL-617,25. Concurrently, CAFs also release chemokines such as CXCL12, amplifying the inflammatory response.33 Although this immune amplification enhances tumor clearance, it can also pose substantial risk to surrounding normal tissues. Created inhttps://BioRender.com
Paper: Safety and toxicity risks of radiotherapy combined with PD-1/PD-L1 inhibitors: A comprehensive review. Lijing Zeng, et al. iScience. 2025 Jul 18;28(7). PMC12281118, F1
Pathway figure: Safety and toxicity risks of radiotherapy combined with PD-1/PD-L1 inhibitors: A comprehensive review
